# Mucosa-Associated Lymphoid Tissue Lymphoma
Organism: Homo sapiens
Source: DisGeNet, disease

Members (4):
1. BCL10, BIRC3, FOXP1, MALT1